Reaction: 2-cis-(+)-abscisic aldehyde + a reduced two electron carrier = abscisic alcohol + Acceptor
Not balanced or not checked.

The same reaction in each source database:
- MetaCyc: (+)-cis-abscisic aldehyde + a reduced two electron carrier => cis-abscisic alcohol + an oxidized electron carrier
- ModelSEED: Abscisic aldehyde + Donor-H2 = Abscisic alcohol + Acceptor

Names: RXN4FS-20.c
EC numbers: 1.1.1; 1.1.1.-
Source identifiers: MetaCyc RXN4FS-20, ModelSEED rxn26764
MetaNetX MNXR123657
